Selenocysteinyl-tRNA(Sec) biosynthesis in Methylobacterium sp. (strain 4-46)

Class: Aminoacyl-tRNA biosynthesis

Sub-pathway: L-seryl-tRNA(Sec) from L-serine and tRNA(Sec)
Step 1 of 1: Serine--tRNA ligase, gene serS (M446_6577), UniProt B0UD12, EC 6.1.1.11
  tRNA(Ser) + L-serine + ATP = L-seryl-tRNA(Ser) + AMP + diphosphate + H(+) [RHEA:12292]
  tRNA(Sec) + L-serine + ATP = L-seryl-tRNA(Sec) + AMP + diphosphate + H(+) [RHEA:42580]
  Location: Cytoplasm
  Evidence for the pathway: by sequence model
